# Cd34
Organism: Mus musculus
Protein name: Hematopoietic progenitor cell antigen CD34

Ligands in cell-cell communication lists:
- Sell (L-selectin): listed by Baccin 2020, CellChatDB v2, NicheNet v1, OmniPath ligrecextra; most lists have ligand and receptor the other way round; SELL signalling; cell-cell contact; predicted; membrane ligand; curators' verdict: correct; PMID 7692600, 8977216, 12889478
- Selp (P-selectin): listed by Baccin 2020; most lists have ligand and receptor the other way round; membrane ligand; curators' verdict: correct; PMID 12189250